Siroheme biosynthesis in Salmonella paratyphi C (strain RKS4594)

Class: Porphyrin-containing compound metabolism

Sub-pathway: precorrin-2 from uroporphyrinogen III
Step 1 of 1: Siroheme synthase, gene cysG (SPC_3547), UniProt C0Q0F3, EC 2.1.1.107, 1.3.1.76, 4.99.1.4
  uroporphyrinogen III + 2 S-adenosyl-L-methionine = precorrin-2 + 2 S-adenosyl-L-homocysteine + H(+) [RHEA:32459]
  precorrin-2 + NAD(+) = sirohydrochlorin + NADH + 2 H(+) [RHEA:15613]
  siroheme + 2 H(+) = sirohydrochlorin + Fe(2+) [RHEA:24360]
  Function: Multifunctional enzyme that catalyzes the SAM-dependent methylations of uroporphyrinogen III at position C-2 and C-7 to form precorrin-2 via precorrin-1. Then it catalyzes the NAD-dependent ring dehydrogenation of precorrin-2 to yield sirohydrochlorin. Finally, it catalyzes the ferrochelation of sirohydrochlorin to yield siroheme.
  Evidence for the pathway: by sequence model

Sub-pathway: sirohydrochlorin from precorrin-2
Step 1 of 1: Siroheme synthase, gene cysG (SPC_3547), UniProt C0Q0F3, EC 2.1.1.107, 1.3.1.76, 4.99.1.4
  uroporphyrinogen III + 2 S-adenosyl-L-methionine = precorrin-2 + 2 S-adenosyl-L-homocysteine + H(+) [RHEA:32459]
  precorrin-2 + NAD(+) = sirohydrochlorin + NADH + 2 H(+) [RHEA:15613]
  siroheme + 2 H(+) = sirohydrochlorin + Fe(2+) [RHEA:24360]
  Function: Multifunctional enzyme that catalyzes the SAM-dependent methylations of uroporphyrinogen III at position C-2 and C-7 to form precorrin-2 via precorrin-1. Then it catalyzes the NAD-dependent ring dehydrogenation of precorrin-2 to yield sirohydrochlorin. Finally, it catalyzes the ferrochelation of sirohydrochlorin to yield siroheme.
  Evidence for the pathway: by sequence model

Sub-pathway: siroheme from sirohydrochlorin
Step 1 of 1: Siroheme synthase, gene cysG (SPC_3547), UniProt C0Q0F3, EC 2.1.1.107, 1.3.1.76, 4.99.1.4
  uroporphyrinogen III + 2 S-adenosyl-L-methionine = precorrin-2 + 2 S-adenosyl-L-homocysteine + H(+) [RHEA:32459]
  precorrin-2 + NAD(+) = sirohydrochlorin + NADH + 2 H(+) [RHEA:15613]
  siroheme + 2 H(+) = sirohydrochlorin + Fe(2+) [RHEA:24360]
  Evidence for the pathway: by sequence model
